Focus on Molecules: Nuclear Factor-kappaB
Focus on Molecules: Nuclear Factor-kappaB. Satish K. Srivastava, et al. Exp Eye Res. ;88(1):2-3. PMC2606916, F1

In canonical pathway (left), the binding of specific ligand to a receptor leads to the phosphorylation of IκB by IKK complex comprising of IKKα, IKKβ and NEMO which releases active NF-κB dimer that translocates in to nucleus to transcribe target genes. In non-canonical pathway (right), the binding of ligand to receptor leads to processing of p100/RelB via NIK mediated activation of IKK complex comprising of two units of IKKα. The processed p52/RelB translocates in to the nucleus to transcribe target genes.

Possible Homo sapiens genes, matched automatically to the figure's text: CHUK, LTA, CD40LG, RELB, IKBKB, IKBKG
